12-demethyl-elloramycin (cpd35322) in ModelSEED biochemistry

formula C31H34O15, charge 0, mass 646.601; SMILES COC(=O)c1c(O[C@@H]2O[C@@H](C)[C@H](OC)[C@@H](OC)[C@H]2OC)cc2cc3c(c(O)c2c1C)C(=O)[C@]1(O)C(=O)C=C(OC)[C@@H](O)[C@]1(O)C3=O; InChIKey GDMKCWSZMAFALT-WNSZSYCKSA-N

Synonyms: 12-demethylelloramycin A; 8-demethyl-8-(2,3,4-O-trimethyl-alpha-L-rhamnosyl)-tetracenomycin C; 8-demethyl-8-(2,3,4-tri-O-methyl-alpha-L-rhamnosyl)-tetracenomycin C; methyl (6aR,7S,10aR)-3-[(6-deoxy-2,3,4-tri-O-methyl-alpha-L-mannopyranosyl)oxy]-6a,7,10a,12-tetrahydroxy-8-methoxy-1-methyl-6,10,11-trioxo-6,6a,7,10,10a,11-hexahydrotetracene-2-carboxylate

MetaCyc CPD-16638; ChEBI 78287

Formed in:
- S-Adenosyl-L-methionine + 8-demethyl-8-(2,3-O-dimethyl-alpha-L-rhamnosyl)-tetracenomycin C <=> S-Adenosyl-homocysteine + H+ + 12-demethyl-elloramycin (rxn41852, EC 2.1.1.307)
Consumed in:
- S-Adenosyl-L-methionine + 12-demethyl-elloramycin <=> S-Adenosyl-homocysteine + H+ + Elloramycin A (rxn44490)